Organism: Homo sapiens

Regulation collected from pathway and interaction resources:
1. MYC (Myc proto-oncogene protein) inhibits [this gene product] [SPIKE; PMID 17093053]
2. ETS2 (Protein C-ets-2) induces transcription of [this gene product] [RegNetwork, TRED, TRRUST, DoRothEA confidence A; PMID 12737631]
3. FOXP3 (Forkhead box protein P3) regulates transcription of [this gene product] [HTRIdb; PMID 20554955]
4. NFKB1 (Nuclear factor NF-kappa-B p105 subunit) induces transcription of [this gene product] [RegNetwork, TRED, TRRUST, DoRothEA confidence A; PMID 12737631]
5. Transcription factors without a cited paper, each regulates transcription of [this gene product]: CREB1 [HOCOMOCO, JASPAR, RegNetwork, TRED, DoRothEA confidence C]

Intercellular roles and location: intracellular, receptor

Target: PDE7A
Identifier: Q13946
Protein name: High affinity 3',5'-cyclic-AMP phosphodiesterase 7A